Pathway figure: Ca2+/calcineurin, Rim101, and Pkc1/Mpk1 MAPK signaling pathways in C
Paper: Stress Signaling Pathways for the Pathogenicity of Cryptococcus. Yong-Sun Bahn, et al. Eukaryot Cell. 2013 Dec;12(12):1564-1577. PMC3889573, F3
Candidate Homo sapiens genes, from OCR of the figure and alias matching: PDK1, CA1, CNA1, SP1

Caption: The Ca2+/calcineurin, Rim101, and Pkc1/Mpk1 MAPK signaling pathways in C. neoformans. The Ca2+/calcineurin, Rim101, and Pkc1/Mpk1 MAPK signaling pathways are mainly involved in the maintenance of cell wall integrity. Besides these pathways, the HOG, Ras, and UPR pathways are also involved in cell wall integrity. The Ca2+/calcineurin and Rim101 pathways are two main pH-sensing pathways, although the HOG pathway is also involved in pH sensing because it affects the expression of two cation transporters, ENA1 and NHA1. In the Rim101 pathway, Rim21- and Rim8-like orthologs have not been discovered, and the presence of functional orthologs is unknown. Therefore, pH changes and ion stress may be sensed and delivered by other unknown sensors. Although both Gpr5 and Rim101 are known to be involved in titan cell formation, the role of Gpr5 in pH sensing is unknown. Calmodulin has both Ca2+-dependent and -independent functions. Besides Crz1/Sp1, transcription factors targeted by calcineurin remain to be discovered. Pkc1 appears to be a central hub for multiple environmental signals that deliver diverse upstream signals to multibranched downstream signaling pathways, including the Mpk1 MAPK module. Please refer to the main text for more details on the regulatory mechanisms of the Ca2+/calcineurin, Rim101, and Pkc1/Mpk1 MAPK signaling pathways. Solid arrows indicate separate, positive regulation or activation, whereas red lines ending in circles indicate negative regulation or repression. Broken arrows or lines indicate potential but unclear regulation. Abbreviations: PI, phosphatidylinositol, DAG, diacylglycerol; IPC, inositol phosphoryl ceramide; ESCRT, endosomal sorting complexes required for transport.
